GHRL (Homo sapiens): relations recorded in PhosphoSitePlus

GHRL has its phosphorylation controlled by PRKCB [PMID 18343535].